Enzyme: ARAF (A-Raf proto-oncogene, serine/threonine kinase)
Species: Homo sapiens
Database: iPTMnet

Substrates (phosphorylation sites) (2):
- MAP2K1 (mitogen-activated protein kinase kinase 1): S218 (HPRD); S222 (HPRD); S218 (neXtProt); S222 (neXtProt); S218 (SIGNOR); S222 (SIGNOR); PMID 7731720, 8157000, 8394352, 8621729
- NHERF2 (NHERF family PDZ scaffold protein 2): S303 (SIGNOR); PMID 26310448
